Pathway: AMP biosynthesis via de novo pathway
Organism: Serratia proteamaculans (strain 568)

Class: Purine metabolism

Sub-pathway: AMP from IMP
Step 1 of 2: Adenylosuccinate synthetase, gene purA (Spro_0436), UniProt A8G8V4, EC 6.3.4.4
  IMP + L-aspartate + GTP = N(6)-(1,2-dicarboxyethyl)-AMP + GDP + phosphate + 2 H(+) [RHEA:15753]
  Cofactors: Mg(2+)
  Location: Cytoplasm
  Evidence for the pathway: by sequence model
